EC 1.14.11.67: [histone H3]-trimethyl-L-lysine4 demethylase (BRENDA) (part 1 of 6)
Reaction: a [histone H3]-N6,N6,N6-trimethyl-L-lysine4 + 3 2-oxoglutarate + 3 O2 = a [histone H3]-L-lysine4 + 3 succinate + 3 formaldehyde + 3 CO2
Class: Oxidoreductases > Acting on paired donors, with incorporation or reduction of molecular oxygen > With 2-oxoglutarate as one donor, and incorporation of one atom of oxygen into each donor
Synonyms: amine oxidase (flavin-containing) domain 1, AOF1, At2g34880, CG33182, CG33185, CG3654, dJARID2, dJARID2/CG3654, dJMJD2(1), dJMJD2(1)/CG15835, dJMJD2(2), dJMJD2(2)/CG33182, Fbxl10, GH09982, H3K4 demethylase, H3K4 demethylase lysine-specific demethylase 5A, H3K4 histone demethylase, H3K4me3 demethylase, H3K4me3 histone demethylase, H3K4me3-specific demethylase, H3K4me3/2 histone demethylase, H3K9 trimethyl demethylase, histone 3 lysine 4 demethylase, histone demethylase, histone H3 lysine 4 demethylase, histone H3 lysine-4 demethylase, histone H3-K4 demethylase, histone H3K4 demethylase, histone H3K4-specific demethylase, histone lysine demethylase, histone-H3K4-specific demethylase, Jarid1, Jarid1a, JARID1B, JARID1C, Jarid2, JaridB, Jhd2, Jhdm1b/Kdm2b, JMJ15, JMJ703, JmjC domain histone demethylase, JmjC domain-containing histone demethylation protein 3A, JmjC domain-containing histone demethylation protein 3b, JmjC+N, JmjC+N histone demethylase, JMJD2A, JMJD2A-tudor, JMJD2B, jumonji AT rich interactive domain 1B, jumonji AT-rich interactive domain 1B, Jumonji demethylase, KDM1, KDM1B, KDM2, KDM5, KDM5A, KDM5B, KDM5b/JARID1b, KDM5C, KDM5D, Lid, little imaginal discs, LSD1, lysine demethylase, lysine demethylase 5b, lysine demethylase 7, lysine-specific demethylase, lysine-specific demethylase 1, lysine-specific demethylase 5A, lysine-specific demethylase 5B, lysine-specific demethylase JMJ703, Lysine-specific demethylase SE14, More, Ndy1, Os03g0151300, PHD finger protein 8, PHF8, PKDM7B, PLU-1, PLU1, RB-binding protein 2, RBP2, RBR-2, retinoblastoma binding protein 2, SE14, SMCX, trimethylated lysine 4 of histone H3 demethylase

Protein:
- Drosophila sp. (in: flies), Mus musculus, Homo sapiens, Arabidopsis thaliana, Drosophila melanogaster, Rattus norvegicus, Rattus norvegicus Sprague-Dawley, no activity in Schizosaccharomyces pombe [Benevolenskaya 2007, Klose 2007, Secombe 2007, Yamane 2007, Xiang 2007, Spedaletti 2008a, Pasini 2008, Dey 2008, Lee 2009, Lopez-Bigas 2008, Zhou 2009, Zhang 2010, Janzer 2012, Maina 2017, Polytarchou 2008, Kim 2010, Spedaletti 2008b, Iwase 2007, Enkhbaatar 2013, Kurup 2019, Nicolas 2006, Horton 2018, Wong 2012, Longbotham 2019, Ciccone 2009]
- further papers [Yang 2010, Shi 2011]
- X-linked gene KDM5C; Homo sapiens [Grafodatskaya 2013]
- four described H3K4me3 demethylases, named KDM5A-D; Mus musculus [Liefke 2010]
- gene CG11033; Drosophila melanogaster [Kavi 2009]
- Jarid2 (Q9VT00); Drosophila melanogaster [Lloret-Llinares 2008b]
- JHD2 (P47156); Saccharomyces cerevisiae [Ryu 2014, Soloveychik 2016]
- JMJ15 (O64752); Arabidopsis thaliana, Arabidopsis thaliana Col-0 [Shen 2014, Yang 2012]
- JMJ703 (Q53WJ1); Oryza sativa [Chen 2013]
- JMJ703 (Q53WJ1) (cv. Dongjin); Oryza sativa Japonica Group [Cui 2013]
- KDM1A (O60341); Homo sapiens [El Mansouri 2014]
- KDM4A (O75164); Homo sapiens [Lee 2008]
- Kdm4A (Q9V333), Kdm4B (Q9V6L0) (Kdm4A (Q9V333): isoform dJMJD2(1)/CG15835; Kdm4B (Q9V6L0): isoform dJMJD2(2)/CG33182); Drosophila melanogaster [Lloret-Llinares 2008a]
- Kdm5 (Q9VMJ7); Drosophila melanogaster [Eissenberg 2007, Lan 2008]
- KDM5A (P29375); Homo sapiens [Nishibuchi 2014, Xiao 2015, Longbotham 2021, Xu 2021, Petronikolou 2020, Li 2020, Romani 2019]
- KDM5A (P29375), KDM5C (P41229), KDM5B (Q9UGL1); Homo sapiens [Horton 2016]
- KDM5A (P29375), KDM5C (P41229), KDM5D (Q9BY66), KDM5B (Q9UGL1); Homo sapiens [Tumber 2017]
- Kdm5a (Q3UXZ9); Mus musculus [Benevolenskaya 2007, Zhao 2016, Yu 2017]
- Kdm5a (Q3UXZ9) (isoform KDM5A); Mus musculus [Guo 2019, Karia 2020]
- Kdm5b (Q80Y84); Mus musculus [Vasconez 2019]
- KDM5B (Q9UGL1); Homo sapiens [Klein 2014, Zhao 2020, Pippa 2019, Dorosz 2019]
- kdm5bb (Q6IQX0); Danio rerio [Benevolenskaya 2007]
- KDM5C (A1YVX4); Sus scrofa [Seneda 2008]
- KDM5C (A1YVX4) (KDM5C (A1YVX4): isoform KDM5C); Sus scrofa [Glanzner 2020]
- KDM5C (P41229); Homo sapiens [Tahiliani 2007]
- KDM5C (P41229), KDM5B (Q9UGL1); Homo sapiens [Bavetsias 2016]
- KDM5C (P41229), KDM5B (Q9UGL1) (KDM5C (P41229): isoform KDM5C; KDM5B (Q9UGL1): isoform KDM5B); Homo sapiens [Wu 2018]
- rbr-2 (Q23541); Caenorhabditis elegans [Mariani 2016, Nishibuchi 2014, Lan 2008]
- SE14 (Q10RP4); Oryza sativa Japonica Group [Yokoo 2014]

Natural substrates and products:
- H3K4me3 marks are found at regulatory elements as well as transcriptional start sites. In the Deltex-1 promoter region two major peaks are observed: one at the transcriptional start site, and one at the RBP-J-binding site, 1.2 kb upstream of the transcriptional start site, mechanism by which RBP-J bound to promoters of Notch target genes recruits KDM5A to facilitate histone demethylation, overview; Mus musculus [Liefke 2010]
- JMJ703 specifically reverses all three forms of H3K4me, mono-, di-, or trimethylated state histone 3, in rice; Oryza sativa [Chen 2013]
- KDM5A, a histone H3K4 demethylase, physically interacts with the nucleosome remodeling and deacetylase (NuRD) complex; Caenorhabditis elegans, Homo sapiens [Nishibuchi 2014]
- KDM5B associates with the deacetylase NuRD complex; Homo sapiens [Klein 2014]
- Lid is required for Myc-induced cell growth; Drosophila sp. (in: flies) [Secombe 2007]
- RB-binding protein 2, RBP2, is a key effector for retinoblastoma protein mediating cell-cycle withdrawal and differentiation by interacting with a variety of proteins. During differentiation, RBP2 exerts inhibitory effects on multiple genes through direct interaction with their promoters. RBP2 shows high correlation with the presence of H3K4me3, and its target genes are separated into two functionally distinct classes: differentiation-independent and differentiation-dependent genes. Molecular mechanisms of RBP2 regulation of differentiation, overview. Functional analysis of RBP2 target genes and differentially expressed genes, overview; Homo sapiens [Lopez-Bigas 2008]
- histone H3K4 demethylases are essential in development and differentiation; Drosophila sp. (in: flies), Danio rerio, Mus musculus [Benevolenskaya 2007]
- isoform dJMJD2(1)/CG15835 regulates heterochromatin organization. It is excluded from heterochromatin and localizes to multiple euchromatic sites, where it regulates trimethylated histone 3 lysine 36 methylation; Drosophila melanogaster [Lloret-Llinares 2008a]
- no activity with [histone H3]-N6,N6-dimethyl-L-lysine4, [histone H3]-N6-methyl-L-lysine4, [histone H3]-N6,N6,N6-trimethyl-L-lysine9, [histone H3]-N6,N6-dimethyl-L-lysine9, [histone H3]-N6,N6,N6-trimethyl-L-lysine27, [histone H3]-N6,N6-dimethyl-L-lysine27, [histone H3]-N6,N6,N6-trimethyl-L-lysine36 and [histone H3]-N6,N6-dimethyl-L-lysine36; Arabidopsis thaliana [Yang 2012]
- no activity with histone H3 N6-dimethyl-L-lysine4; Homo sapiens [Tumber 2017]
- protein-protein interaction anaysis of wild-type and mutants and interactional domains between Rbp2 and Piasy, overview; Mus musculus [Yu 2017]
- the PRC2 enzyme complex recruits H3K4me3 demethylase Rbp2 to its target genes, where its acts as mediator for the repressive activity of the PRC2 complex during embryonic stem cell differentiation, Rbp2 binds directly to the PRC2 complex, overview; Mus musculus [Pasini 2008]
- the demethylase activity of Lid is not affected by its association with other proteins, but Lid antagonizes Rpd3 function acting as a positive trancription regulator. Lid inhibits the activity of Rpd3 at an Rpd3 target gene; Drosophila melanogaster [Lee 2009]
- the enzyme interacts with the C-terminus of hPc2, a Polycomb group PcG protein, via its N-terminus in vitro and in vivo, role for hPc2 acting as a transcriptional co-repressor, interaction analysis, overview; Homo sapiens [Zhou 2009]
- the enzyme is physically associated with the MLL2 complex in vivo; Homo sapiens [Shi 2011]
- two LINE elements, Karma and its N-terminal truncation, are identified as direct targets of JMJ703 in epigenetic regulation by demethylation. Karma is directly associated with JMJ703; Oryza sativa Japonica Group [Cui 2013]
- [histone H3]-N6,N6,N6-trimethyl-L-lysine 4 + 2-oxoglutarate + O2 -> [histone H3]-N6,N6-dimethyl-L-lysine 4 + succinate + formaldehyde + CO2; Homo sapiens, Drosophila melanogaster, Caenorhabditis elegans, Mus musculus, Oryza sativa Japonica Group [Xiao 2015, Lan 2008, Polytarchou 2008, Cui 2013]
- [histone H3]-N6,N6,N6-trimethyl-L-lysine4 + 2 2-oxoglutarate + 2 O2 -> [histone H3]-N6-methyl-L-lysine4 + 2 succinate + 2 formaldehyde + 2 CO2 (overall reaction); Homo sapiens [Iwase 2007]
- [histone H3]-N6,N6,N6-trimethyl-L-lysine4 + 2-oxoglutarate + O2 -> [histone H3]-N6,N6-dimethyl-L-lysine4 + succinate + formaldehyde + CO2; Homo sapiens, Mus musculus, Arabidopsis thaliana [Maina 2017, Kim 2010, Iwase 2007, Enkhbaatar 2013, Kurup 2019, Horton 2018, Wong 2012, Longbotham 2019, Yang 2012, Yang 2010, Shi 2011]
- [histone H3]-N6,N6,N6-trimethyl-L-lysine4 + 3 2-oxoglutarate + 3 O2 -> [histone H3]-L-lysine4 + 3 succinate + 3 formaldehyde + 3 CO2; Mus musculus, Homo sapiens [Pasini 2008, Lee 2008]
- [histone H3]-N6,N6,N6-trimethyl-L-lysine4 + 3 2-oxoglutarate + 3 O2 -> [histone H3]-L-lysine4 + 3 succinate + 3 formaldehyde + 3 CO2 (dKDM2 is a histone lysine demethylase with specificity for H3K4me3, not H3K36me2, and regulates nucleolar organization. H3K4me3 modification is the site of active transcription); Drosophila melanogaster [Kavi 2009]
- [histone H3]-N6,N6,N6-trimethyl-L-lysine4 + 3 2-oxoglutarate + 3 O2 -> [histone H3]-L-lysine4 + 3 succinate + 3 formaldehyde + 3 CO2 (overall reaction); Homo sapiens [Maina 2017, Kim 2010, Enkhbaatar 2013, Horton 2018, Wong 2012, Longbotham 2019]
- [histone H3]-N6,N6,N6-trimethyl-L-lysine4 + 3 2-oxoglutarate + 3 O2 -> [histone H3]-L-lysine4 + 3 succinate + 3 formaldehyde + 3 CO2 (recruitment of RBP2 to the promoter region of a key mitochondrial component results in demethylation of H3K4 at this promoter and its transcriptional repression); Homo sapiens [Lopez-Bigas 2008]
- [histone H3]-N6,N6,N6-trimethyl-L-lysine9 + 2-oxoglutarate + O2 -> [histone H3]-N6,N6-dimethyl-L-lysine9 + succinate + formaldehyde + CO2; Homo sapiens [Shi 2011]
- [histone H3]-N6,N6-dimethyl-L-lysine36 + 2 2-oxoglutarate + 2 O2 -> [histone H3]-L-lysine36 + 2 succinate + 2 formaldehyde + 2 CO2; Drosophila melanogaster [Lloret-Llinares 2008a]
- [histone H3]-N6,N6-dimethyl-L-lysine4 + 2 2-oxoglutarate + 2 O2 -> [histone H3]-L-lysine4 + 2 succinate + 2 formaldehyde + 2 CO2; Drosophila melanogaster [Lee 2009]
- [histone H3]-N6,N6-dimethyl-L-lysine4 + 2 2-oxoglutarate + 2 O2 -> [histone H3]-L-lysine4 + 2 succinate + 2 formaldehyde + 2 CO2 (KDM5b specifically demethylates lysine 4 of histone H3, thereby repressing gene transcription); Mus musculus [Dey 2008]
- [histone H3]-N6,N6-dimethyl-L-lysine4 + 2 2-oxoglutarate + 2 O2 -> [histone H3]-L-lysine4 + 2 succinate + 2 formaldehyde + 2 CO2 (overall reaction); Mus musculus [Ciccone 2009]
- [histone H3]-N6,N6-dimethyl-L-lysine4 + 2-oxoglutarate + O2 -> [histone H3]-N6-methyl-L-lysine4 + succinate + formaldehyde + CO2; Arabidopsis thaliana, Homo sapiens, Mus musculus [Spedaletti 2008a, Maina 2017, Kim 2010, Spedaletti 2008b, Iwase 2007, Enkhbaatar 2013, Kurup 2019, Horton 2018, Wong 2012, Longbotham 2019, Ciccone 2009]
- [histone H3]-N6,N6-dimethyl-L-lysine4 + 2-oxoglutarate + O2 -> [histone H3]-N6-methyl-L-lysine4 + succinate + formaldehyde + CO2 (very weak activity); Arabidopsis thaliana [Yang 2010]
- [histone H3]-N6,N6-dimethyl-L-lysine9 + 2 2-oxoglutarate + 2 O2 -> [histone H3]-L-lysine9 + 2 succinate + 2 formaldehyde + 2 CO2; Drosophila melanogaster [Lloret-Llinares 2008a]
- [histone H3]-N6,N6-drimethyl-L-lysine 4 + 2-oxoglutarate + O2 -> [histone H3]-N6-methyl-L-lysine 4 + succinate + formaldehyde + CO2; Homo sapiens, Drosophila melanogaster, Caenorhabditis elegans, Oryza sativa Japonica Group [Xiao 2015, Lan 2008, Cui 2013]
- [histone H3]-N6-methyl-L-lysine 4 + 2-oxoglutarate + O2 -> [histone H3]-L-lysine 4 + succinate + formaldehyde + CO2; Oryza sativa Japonica Group [Cui 2013]
- [histone H3]-N6-methyl-L-lysine4 + 2-oxoglutarate + O2 -> [histone H3]-L-lysine4 + succinate + formaldehyde + CO2; Arabidopsis thaliana, Homo sapiens, Mus musculus [Spedaletti 2008a, Maina 2017, Kim 2010, Spedaletti 2008b, Enkhbaatar 2013, Kurup 2019, Horton 2018, Wong 2012, Longbotham 2019, Ciccone 2009, Yang 2010]
- [histone-H3]-dimethyllysine4 + 2-oxoglutarate + O2 -> ? (RBP2 is a demethylase that specifically catalyzes demethylation. The enzyme is capable of erasing trimethylated H3K4. The enzyme is capable of processively demethylating the H3K4me3 and me2 modifications to the unmodified state); Mus musculus [Klose 2007]
- [histone-H3]-dimethyllysine4 + 2-oxoglutarate + O2 -> ? (the JARID1 family of demethylases specifically remove both the di- and trimethylated H3K4 epigenetic mark); Drosophila sp. (in: flies) [Secombe 2007]
- [histone-H3]-tridimethyllysine4 + 2-oxoglutarate + O2 -> ? (RBP2 is a demethylase that specifically catalyzes demethylation. RBP2 displayes robust H3K4 demethylase activity against H3K4me3 and me2, resulting in 80%-90% demethylation of the modified substrate, but fails to catalyze removal of the me1 modification state. The enzyme is capable of processively demethylating the H3K4me3 and me2 modifications to the unmodified state); Mus musculus [Klose 2007]
- [histone-H3]-trimethyllysine4 + 2-oxoglutarate + O2 -> ? (Lid knockdown using RNA interference results in a specific genome-wide increase in H3K4me3 levels without affecting other patterns of H3 methylation); Drosophila melanogaster [Eissenberg 2007]
- [histone-H3]-trimethyllysine4 + 2-oxoglutarate + O2 -> ? (RNA-interference-mediated depletion of SMCX increases H3K4 trimethylation at the sodium channel type 2A (SCN2A) and synapsin I (SYN1) promoters. SMCX activity impairs REST-mediated neuronal gene regulation, thereby contributing to SMCX-associated X-linked mental retardation); Homo sapiens [Tahiliani 2007]
- [histone-H3]-trimethyllysine4 + 2-oxoglutarate + O2 -> ? (the JARID1 family of demethylases specifically remove both the di- and trimethylated H3K4 epigenetic mark); Drosophila sp. (in: flies) [Secombe 2007]
- histone H3 N6,N6,N6-trimethyl-L-lysine4 + 2-oxoglutarate + O2 -> histone H3 N6,N6-dimethyl-L-lysine4 + succinate + formaldehyde + CO2; Rattus norvegicus, Rattus norvegicus Sprague-Dawley, Mus musculus, Oryza sativa, Homo sapiens, Caenorhabditis elegans, Arabidopsis thaliana, Arabidopsis thaliana Col-0, Saccharomyces cerevisiae [Zhang 2010, Janzer 2012, Chen 2013, El Mansouri 2014, Tumber 2017, Zhao 2016, Klein 2014, Mariani 2016, Yu 2017, Shen 2014, Nishibuchi 2014, Horton 2016, Bavetsias 2016, Soloveychik 2016, Xiao 2015]
- histone H3 N6,N6,N6-trimethyl-L-lysine4 + 2-oxoglutarate + O2 -> histone H3 N6,N6-dimethyl-L-lysine4 + succinate + formaldehyde + CO2 (SE14 catalyzes H3K4me3 demethylation in the promoter region of RFT1); Oryza sativa Japonica Group [Yokoo 2014]
- histone H3 N6,N6,N6-trimethyl-L-lysine4 + 2-oxoglutarate + O2 -> histone H3 N6,N6-dimethyl-L-lysine4 + succinate + formaldehyde + CO2 (yeast Jhd2 demethylates histone H3 Lys4 near the rDNA locus, Jhd2 demethylates H3K4 within the rDNA regions in vivo); Saccharomyces cerevisiae [Ryu 2014]
- histone H3 N6,N6-dimethyl-L-lysine4 + 2-oxoglutarate + O2 -> histone H3 N6-methyl-L-lysine4 + succinate + formaldehyde + CO2; Rattus norvegicus, Rattus norvegicus Sprague-Dawley, Homo sapiens, Oryza sativa, Mus musculus, Caenorhabditis elegans [Zhang 2010, Grafodatskaya 2013, Chen 2013, El Mansouri 2014, Tumber 2017, Zhao 2016, Klein 2014, Nishibuchi 2014, Horton 2016, Bavetsias 2016]
- histone H3 N6-dimethyl-L-lysine4 + 2-oxoglutarate + O2 -> histone H3 L-lysine4 + succinate + formaldehyde + CO2; Homo sapiens [Tumber 2017]
- histone H3 N6-methyl-L-lysine4 + 2-oxoglutarate + O2 -> histone H3 L-lysine4 + succinate + formaldehyde + CO2; Rattus norvegicus, Rattus norvegicus Sprague-Dawley, Oryza sativa, Homo sapiens [Zhang 2010, Chen 2013, Klein 2014, Bavetsias 2016]

References:
[Benevolenskaya 2007] Benevolenskaya, E.V. Histone H3K4 demethylases are essential in development and differentiation (2007), Biochem. Cell Biol., 85, 435-443.
[Klose 2007] Klose, R.J.; Yan, Q.; Tothova, Z.; Yamane, K.; Erdjument-Bromage, H.; Tempst, P.; Gilliland, D.G.; Zhang, Y.; Kaelin, W.G. The retinoblastoma binding protein RBP2 is an H3K4 demethylase (2007), Cell, 128, 889-900.
[Secombe 2007] Secombe, J.; Eisenman, R.N. The function and regulation of the JARID1 family of histone H3 lysine 4 demethylases: the Myc connection (2007), Cell Cycle, 6, 1324-1328.
[Yamane 2007] Yamane, K.; Tateishi, K.; Klose, R.J.; Fang, J.; Fabrizio, L.A.; Erdjument-Bromage, H.; Taylor-Papadimitriou, J.; Tempst, P.; Zhang, Y. PLU-1 is an H3K4 demethylase involved in transcriptional repression and breast cancer cell proliferation (2007), Mol. Cell, 25, 801-812.
[Eissenberg 2007] Eissenberg, J.C.; Lee, M.G.; Schneider, J.; Ilvarsonn, A.; Shiekhattar, R.; Shilatifard, A. The trithorax-group gene in Drosophila little imaginal discs encodes a trimethylated histone H3 Lys4 demethylase (2007), Nat. Struct. Mol. Biol., 14, 344-346.
[Tahiliani 2007] Tahiliani, M.; Mei, P.; Fang, R.; Leonor, T.; Rutenberg, M.; Shimizu, F.; Li, J.; Rao, A.; Shi, Y. The histone H3K4 demethylase SMCX links REST target genes to X-linked mental retardation (2007), Nature, 447, 601-605.
[Lloret-Llinares 2008a] Lloret-Llinares, M.; Carre, C.; Vaquero, A.; de Olano, N.; Azorin, F. Characterization of Drosophila melanogaster JmjC+N histone demethylases (2008), Nucleic Acids Res., 36, 2852-2863.
[Xiang 2007] Xiang, Y.; Zhu, Z.; Han, G.; Ye, X.; Xu, B.; Peng, Z.; Ma, Y.; Yu, Y.; Lin, H.; Chen, A.P.; Chen, C.D. JARID1B is a histone H3 lysine 4 demethylase up-regulated in prostate cancer (2007), Proc. Natl. Acad. Sci. USA, 104, 19226-19231.
[Seneda 2008] Seneda, M.M.; Godmann, M.; Murphy, B.D.; Kimmins, S.; Bordignon, V. Developmental regulation of histone H3 methylation at lysine 4 in the porcine ovary (2008), Reproduction, 135, 829-838.
[Spedaletti 2008a] Spedaletti, V.; Polticelli, F.; Capodaglio, V.; Schinina, M.E.; Stano, P.; Federico, R.; Tavladoraki, P. Characterization of a lysine-specific histone demethylase from Arabidopsis thaliana (2008), Biochemistry, 47, 4936-4947.
[Kavi 2009] Kavi, H.H.; Birchler, J.A. Drosophila KDM2 is a H3K4me3 demethylase regulating nucleolar organization (2009), BMC Res. Notes, 2, 217.
[Pasini 2008] Pasini, D.; Hansen, K.; Christensen, J.; Agger, K.; Cloos, P.; Helin, K. Coordinated regulation of transcriptional repression by the RBP2 H3K4 demethylase and Polycomb-Repressive Complex 2 (2008), Genes Dev., 22, 1345-1355.
[Dey 2008] Dey, B.; Stalker, L.; Schnerch, A.; Bhatia, M.; Taylor-Papidimitriou, J.; Wynder, C. The histone demethylase KDM5b/JARID1b plays a role in cell fate decisions by blocking terminal differentiation (2008), Mol. Cell. Biol., 28, 5312-5327.
[Lee 2009] Lee, N.; Erdjument-Bromage, H.; Tempst, P.; Jones, R.S.; Zhang, Y. The H3K4 demethylase lid associates with and inhibits histone deacetylase Rpd3 (2009), Mol. Cell. Biol., 29, 1401-1410.
[Lopez-Bigas 2008] Lopez-Bigas, N.; Kisiel, T.; DeWaal, D.; Holmes, K.; Volkert, T.; Gupta, S.; Love, J.; Murray, H.; Young, R.; Benevolenskaya, E. Genome-wide analysis of the H3K4 histone demethylase RBP2 reveals a transcriptional program controlling differentiation (2008), Mol. Cell, 31, 520-530.
[Lee 2008] Lee, J.; Thompson, J.; Botuyan, M.; Mer, G. Distinct binding modes specify the recognition of methylated histones H3K4 and H4K20 by JMJD2A-tudor (2008), Nat. Struct. Mol. Biol., 15, 109-111.
[Zhou 2009] Zhou, W.; Chen, H.; Zhang, L. The PcG protein hPc2 interacts with the N-terminus of histone demethylase JARID1B and acts as a transcriptional co-repressor (2009), BMB Rep., 42, 154-159.
[Liefke 2010] Liefke, R.; Oswald, F.; Alvarado, C.; Ferres-Marco, D.; Mittler, G.; Rodriguez, P.; Dominguez, M.; Borggrefe, T. Histone demethylase KDM5A is an integral part of the core Notch-RBP-J repressor complex (2010), Genes Dev., 24, 590-601.
[Zhang 2010] Zhang, Y.Z.; Zhang, Q.H.; Ye, H.; Zhang, Y.; Luo, Y.M.; Ji, X.M.; Su, Y.Y. Distribution of lysine-specific demethylase 1 in the brain of rat and its response in transient global cerebral ischemia (2010), Neurosci. Res., 68, 66-72.
[Grafodatskaya 2013] Grafodatskaya, D.; Chung, B.H.; Butcher, D.T.; Turinsky, A.L.; Goodman, S.J.; Choufani, S.; Chen, Y.A.; Lou, Y.; Zhao, C.; Rajendram, R.; Abidi, F.E.; Skinner, C.; Stavropoulos, J.; Bondy, C.A.; Hamilton, J.; Wodak, S.; Scherer, S.W.; Schwartz, C.E.; Weksberg, R. Multilocus loss of DNA methylation in individuals with mutations in the histone H3 lysine 4 demethylase KDM5C (2013), BMC Med. Genomics, 6, 0000.
[Janzer 2012] Janzer, A.; Stamm, K.; Becker, A.; Zimmer, A.; Buettner, R.; Kirfel, J. The H3K4me3 histone demethylase Fbxl10 is a regulator of chemokine expression, cellular morphology, and the metabolome of fibroblasts (2012), J. Biol. Chem., 287, 30984-30992.
[Chen 2013] Chen, Q.; Chen, X.; Wang, Q.; Zhang, F.; Lou, Z.; Zhang, Q.; Zhou, D.X. Structural basis of a histone H3 lysine 4 demethylase required for stem elongation in rice (2013), PLoS Genet., 9, e1003239.
[El Mansouri 2014] El Mansouri, F.; Nebbaki, S.; Kapoor, M.; Afif, H.; Martel-Pelletier, J.; Pelletier, J.; Benderdour, M.; Fahmi, H. Lysine-specific demethylase 1-mediated demethylation of histone H3 lysine 9 contributes to interleukin 1beta-induced microsomal prostaglandin E synthase 1 expression in human osteoarthritic chondrocytes (2014), Arthritis Res. Ther., 16, R113 .
[Maina 2017] Maina, P.K.; Shao, P.; Jia, X.; Liu, Q.; Umesalma, S.; Marin, M.; Long, D.; Concepcion-Roman, S.; Qi, H.H. Histone demethylase PHF8 regulates hypoxia signaling through HIF1alpha and H3K4me3 (2017), Biochim. Biophys. Acta, 1860, 1002-1012 .
[Ryu 2014] Ryu, H.; Ahn, S. Yeast histone H3 lysine 4 demethylase Jhd2 regulates mitotic ribosomal DNA condensation (2014), BMC Biol., 12, 75 .
[Tumber 2017] Tumber, A.; Nuzzi, A.; Hookway, E.S.; Hatch, S.B.; Velupillai, S.; Johansson, C.; Kawamura, A.; Savitsky, P.; Yapp, C.; Szykowska, A.; Wu, N.; Bountra, C.; Strain-Damerell, C.; Burgess-Brown, N.A.; Ruda, G.F.; Fedorov, O.; Munro, S.; England, K.S.; Nowak, R.P.; Schofield, C.J.; La Thangue, N.B.; Pawlyn, C. Potent and selective KDM5 inhibitor stops cellular demethylation of H3K4me3 at transcription start sites and proliferation of MM1S myeloma cells (2017), Cell Chem. Biol., 24, 371-380 .
[Zhao 2016] Zhao, D.; Zhang, Q.; Liu, Y.; Li, X.; Zhao, K.; Ding, Y.; Li, Z.; Shen, Q.; Wang, C.; Li, N.; Cao, X. H3K4me3 demethylase Kdm5a is required for NK cell activation by associating with p50 to suppress SOCS1 (2016), Cell Rep., 15, 288-299 .
[Klein 2014] Klein, B.J.; Piao, L.; Xi, Y.; Rincon-Arano, H.; Rothbart, S.B.; Peng, D.; Wen, H.; Larson, C.; Zhang, X.; Zheng, X.; Cortazar, M.A.; Pena, P.V.; Mangan, A.; Bentley, D.L.; Strahl, B.D.; Groudine, M.; Li, W.; Shi, X.; Kutateladze, T.G. The histone-H3K4-specific demethylase KDM5B binds to its substrate and product through distinct PHD fingers (2014), Cell Rep., 6, 325-335 .
[Mariani 2016] Mariani, L.; Lussi, Y.C.; Vandamme, J.; Riveiro, A.; Salcini, A.E. The H3K4me3/2 histone demethylase RBR-2 controls axon guidance by repressing the actin-remodeling gene wsp-1 (2016), Development, 143, 851-863 .
[Yu 2017] Yu, X.; Chen, H.; Zuo, C.; Jin, X.; Yin, Y.; Wang, H.; Jin, M.; Ozato, K.; Xu, S. Chromatin remodeling demethylating H3K4me3 of type I IFNs gene by Rbp2 through interacting with Piasy for transcriptional attenuation (2017), FASEB J., 32, 552-567 .
[Shen 2014] Shen, Y.; Conde E Silva, N.; Audonnet, L.; Servet, C.; Wei, W.; Zhou, D.X. Over-expression of histone H3K4 demethylase gene JMJ15 enhances salt tolerance in Arabidopsis (2014), Front. Plant Sci., 5, 290 .
[Nishibuchi 2014] Nishibuchi, G.; Shibata, Y.; Hayakawa, T.; Hayakawa, N.; Ohtani, Y.; Sinmyozu, K.; Tagami, H.; Nakayama, J. Physical and functional interactions between the histone H3K4 demethylase KDM5A and the nucleosome remodeling and deacetylase (NuRD) complex (2014), J. Biol. Chem., 289, 28956-28970 .
[Horton 2016] Horton, J.R.; Engstrom, A.; Zoeller, E.L.; Liu, X.; Shanks, J.R.; Zhang, X.; Johns, M.A.; Vertino, P.M.; Fu, H.; Cheng, X. Characterization of a linked Jumonji domain of the KDM5/JARID1 family of histone H3 lysine 4 demethylases (2016), J. Biol. Chem., 291, 2631-2646 .
[Bavetsias 2016] Bavetsias, V.; Lanigan, R.M.; Ruda, G.F.; Atrash, B.; McLaughlin, M.G.; Tumber, A.; Mok, N.Y.; Le Bihan, Y.V.; Dempster, S.; Boxall, K.J.; Jeganathan, F.; Hatch, S.B.; Savitsky, P.; Velupillai, S.; Krojer, T.; England, K.S.; Sejberg, J.; Thai, C.; Donovan, A.; Pal, A.; Scozzafava, G.; Bennett, J.M.; Kawamu, A. 8-Substituted pyrido[3,4-d]pyrimidin-4(3H)-one derivatives as potent, cell permeable, KDM4 (JMJD2) and KDM5 (JARID1) histone lysine demethylase inhibitors (2016), J. Med. Chem., 59, 1388-1409 .
[Yokoo 2014] Yokoo, T.; Saito, H.; Yoshitake, Y.; Xu, Q.; Asami, T.; Tsukiyama, T.; Teraishi, M.; Okumoto, Y.; Tanisaka, T. Se14, encoding a JmjC domain-containing protein, plays key roles in long-day suppression of rice flowering through the demethylation of H3K4me3 of RFT1 (2014), PLoS ONE, 9, e96064 .
[Soloveychik 2016] Soloveychik, M.; Xu, M.; Zaslaver, O.; Lee, K.; Narula, A.; Jiang, R.; Rosebrock, A.P.; Caudy, A.A.; Meneghini, M.D. Mitochondrial control through nutritionally regulated global histone H3 lysine-4 demethylation (2016), Sci. Rep., 6, 37942 .
[Xiao 2015] Xiao, C.; Liu, Y.; Xie, C.; Tu, W.; Xia, Y.; Costa, M.; Zhou, X. Cadmium induces histone H3 lysine methylation by inhibiting histone demethylase activity (2015), Toxicol. Sci., 145, 80-89 .
[Lan 2008] Lan, F.; Nottke, A.C.; Shi, Y. Mechanisms involved in the regulation of histone lysine demethylases (2008), Curr. Opin. Cell Biol., 20, 316-325 .
[Polytarchou 2008] Polytarchou, C.; Pfau, R.; Hatziapostolou, M.; Tsichlis, P. The JmjC domain histone demethylase Ndy1 regulates redox homeostasis and protects cells from oxidative stress (2008), Mol. Cell. Biol., 28, 7451-7464 .
[Lloret-Llinares 2008b] Lloret-Llinares, M.; Carre, C.; Vaquero, A.; de Olano, N.; Azorin, F. Characterization of Drosophila melanogaster JmjC+N histone demethylases (2008), Nucleic Acids Res., 36, 2852-2863 .
[Cui 2013] Cui, X.; Jin, P.; Cui, X.; Gu, L.; Lu, Z.; Xue, Y.; Wei, L.; Qi, J.; Song, X.; Luo, M.; An, G.; Cao, X. Control of transposon activity by a histone H3K4 demethylase in rice (2013), Proc. Natl. Acad. Sci. USA, 110, 1953-1958 .
[Kim 2010] Kim, J.; Shin, S.; Subramaniam, M.; Bruinsma, E.; Kim, T.D.; Hawse, J.R.; Spelsberg, T.C.; Janknecht, R. Histone demethylase JARID1B/KDM5B is a corepressor of TIEG1/KLF10 (2010), Biochem. Biophys. Res. Commun., 401, 412-416 .
[Spedaletti 2008b] Spedaletti, V.; Polticelli, F.; Capodaglio, V.; Schinina, M.E.; Stano, P.; Federico, R.; Tavladoraki, P. Characterization of a lysine-specific histone demethylase from Arabidopsis thaliana (2008), Biochemistry, 47, 4936-4947 .
[Iwase 2007] Iwase, S.; Lan, F.; Bayliss, P.; de la Torre-Ubieta, L.; Huarte, M.; Qi, H.H.; Whetstine, J.R.; Bonni, A.; Roberts, T.M.; Shi, Y. The X-linked mental retardation gene SMCX/JARID1C defines a family of histone H3 lysine 4 demethylases (2007), Cell, 128, 1077-1088 .
[Enkhbaatar 2013] Enkhbaatar, Z.; Terashima, M.; Oktyabri, D.; Tange, S.; Ishimura, A.; Yano, S.; Suzuki, T. KDM5B histone demethylase controls epithelial-mesenchymal transition of cancer cells by regulating the expression of the microRNA-200 family (2013), Cell Cycle, 12, 2100-2112 .
[Kurup 2019] Kurup, J.; Campeanu, I.; Kidder, B. Contribution of H3K4 demethylase KDM5B to nucleosome organization in embryonic stem cells revealed by micrococcal nuclease sequencing (2019), Epigenetics Chromatin, 12, 20 .
[Nicolas 2006] Nicolas, E.; Lee, M.G.; Hakimi, M.A.; Cam, H.P.; Grewal, S.I.; Shiekhattar, R. Fission yeast homologs of human histone H3 lysine 4 demethylase regulate a common set of genes with diverse functions (2006), J. Biol. Chem., 281, 35983-35988 .
[Horton 2018] Horton, J.R.; Woodcock, C.B.; Chen, Q.; Liu, X.; Zhang, X.; Shanks, J.; Rai, G.; Mott, B.T.; Jansen, D.J.; Kales, S.C.; Henderson, M.J.; Cyr, M.; Pohida, K.; Hu, X.; Shah, P.; Xu, X.; Jadhav, A.; Maloney, D.J.; Hall, M.D.; Simeonov, A.; Fu, H.; Vertino, P.M.; Cheng, X. Structure-based engineering of irreversible inhibitors against histone lysine demethylase KDM5A (2018), J. Med. Chem., 61, 10588-10601 .
[Wong 2012] Wong, P.P.; Miranda, F.; Chan, K.V.; Berlato, C.; Hurst, H.C.; Scibetta, A.G. Histone demethylase KDM5B collaborates with TFAP2C and Myc to repress the cell cycle inhibitor p21cip (CDKN1A) (2012), Mol. Cell. Biol., 32, 1633-1644 .
[Longbotham 2019] Longbotham, J.; Chio, C.; Dharmarajan, V.; Trnka, M.; Torres, I.; Goswami, D.; Ruiz, K.; Burlingame, A.; Griffin, P.; Fujimori, D. Histone H3 binding to the PHD1 domain of histone demethylase KDM5A enables active site remodeling (2019), Nat. Commun., 10, 94 .
[Ciccone 2009] Ciccone, D.N.; Su, H.; Hevi, S.; Gay, F.; Lei, H.; Bajko, J.; Xu, G.; Li, E.; Chen, T. KDM1B is a histone H3K4 demethylase required to establish maternal genomic imprints (2009), Nature, 461, 415-418 .
[Yang 2012] Yang, H.; Mo, H.; Fan, D.; Cao, Y.; Cui, S.; Ma, L. Overexpression of a histone H3K4 demethylase, JMJ15, accelerates flowering time in Arabidopsis (2012), Plant Cell Rep., 31, 1297-1308 .
[Yang 2010] Yang, W.; Jiang, D.; Jiang, J.; He, Y. A plant-specific histone H3 lysine 4 demethylase represses the floral transition in Arabidopsis (2010), Plant J., 62, 663-673 .
[Shi 2011] Shi, L.; Sun, L.; Li, Q.; Liang, J.; Yu, W.; Yi, X.; Yang, X.; Li, Y.; Han, X.; Zhang, Y.; Xuan, C.; Yao, Z.; Shang, Y. Histone demethylase JMJD2B coordinates H3K4/H3K9 methylation and promotes hormonally responsive breast carcinogenesis (2011), Proc. Natl. Acad. Sci. USA, 108, 7541-7546 .
[Longbotham 2021] Longbotham, J.E.; Kelly, M.J.S.; Fujimori, D.G. Recognition of histone H3 methylation states by the PHD1 domain of histone demethylase KDM5A (2021), ACS Chem. Biol., FEHLT, 0000 .
[Xu 2021] Xu, L.; Wu, H.; Hu, X. Histone demethylase KDM5A enhances cell proliferation, induces EMT in lung adenocarcinoma cells, and have a strong causal association with paclitaxel resistance (2021), Acta Biochim. Pol., 68, 593-602 .
[Vasconez 2019] Vasconez, A.E.; Janetzko, P.; Oo, J.A.; Pflueger-Mueller, B.; Ratiu, C.; Gu, L.; Helin, K.; Geisslinger, G.; Fleming, I.; Schroeder, K.; Fork, C.; Brandes, R.P.; Leisegang, M.S. The histone demethylase Jarid1b mediates angiotensin II-induced endothelial dysfunction by controlling the 3UTR of soluble epoxide hydrolase (2019), Acta Physiol. (Oxf.), 225, e13168 .
[Petronikolou 2020] Petronikolou, N.; Longbotham, J.E.; Fujimori, D.G. Extended recognition of the histone H3 tail by histone demethylase KDM5A (2020), Biochemistry, 59, 647-651 .
[Li 2020] Li, Q.M.; Li, J.L.; Feng, Z.H.; Lin, H.C.; Xu, Q. Effect of histone demethylase KDM5A on the odontogenic differentiation of human dental pulp cells (2020), Bioengineered, 11, 449-462 .
[Romani 2019] Romani, M.; Daga, A.; Forlani, A.; Pistillo, M.P.; Banelli, B. Targeting of histone demethylases KDM5A and KDM6B inhibits the proliferation of temozolomide-resistant glioblastoma cells (2019), Cancers (Basel), 11, 878 .
[Zhao 2020] Zhao, B.; Liang, Q.; Ren, H.; Zhang, X.; Wu, Y.; Zhang, K.; Ma, L.; Zheng, Y.; Liu, H. Discovery of pyrazole derivatives as cellular active inhibitors of histone lysine specific demethylase 5B (KDM5B/JARID1B) (2020), Eur. J. Med. Chem., 192, 112161 .
[Glanzner 2020] Glanzner, W.G.; Gutierrez, K.; Rissi, V.B.; de Macedo, M.P.; Lopez, R.; Currin, L.; Dicks, N.; Baldassarre, H.; Agellon, L.B.; Bordignon, V. Histone lysine demethylases KDM5B and KDM5C modulate genome activation and stability in porcine embryos (2020), Front. Cell Dev. Biol., 8, 151 .
[Guo 2019] Guo, L.; Guo, Y.Y.; Li, B.Y.; Peng, W.Q.; Tang, Q.Q. Histone demethylase KDM5A is transactivated by the transcription factor C/EBPbeta and promotes preadipocyte differentiation by inhibiting Wnt/beta-catenin signaling (2019), J. Biol. Chem., 294, 9642-9654 .
[Pippa 2019] Pippa, S.; Mannironi, C.; Licursi, V.; Bombardi, L.; Colotti, G.; Cundari, E.; Mollica, A.; Coluccia, A.; Naccarato, V.; La Regina, G.; Silvestri, R.; Negri, R. Small molecule inhibitors of KDM5 histone demethylases increase the radiosensitivity of breast cancer cells overexpressing JARID1B (2019), Molecules, 24, 1739 .
[Wu 2018] Wu, L.; Cao, J.; Cai, W.; Lang, S.; Horton, J.; Jansen, D.; Liu, Z.; Chen, J.; Zhang, M.; Mott, B.; Pohida, K.; Rai, G.; Kales, S.; Henderson, M.; Hu, X.; Jadhav, A.; Maloney, D.; Simeonov, A.; Zhu, S.; Iwasaki, A.; Hall, M.; Cheng, X.; Shadel, G.; Yan, Q KDM5 histone demethylases repress immune response via suppression of STING (2018), PLoS Biol., 16, e2006134 .
[Karia 2020] Karia, D.; Gilbert, R.C.G.; Biasutto, A.J.; Porcher, C.; Mancini, E.J. The histone H3K4 demethylase JARID1A directly interacts with haematopoietic transcription factor GATA1 in erythroid cells through its second PHD domain (2020), R. Soc. Open Sci., 7, 191048 .
[Dorosz 2019] Dorosz, J.; Kristensen, L.H.; Aduri, N.G.; Mirza, O.; Lousen, R.; Bucciarelli, S.; Mehta, V.; Selles-Baiget, S.; Solbak, S.M.O.; Bach, A.; Mesa, P.; Hernandez, P.A.; Montoya, G.; Nguyen, T.T.T.N.; Rand, K.D.; Boesen, T.; Gajhede, M. Molecular architecture of the Jumonji C family histone demethylase KDM5B (2019), Sci. Rep., 9, 4019 .